Organisms with evidence: Homo sapiens
Source: MetaCyc
The source copy stores no step order; order and directions below are inferred from shared metabolites.

Steps:
1. UDP-α-D-glucose + a sphingosine ceramide => a β-D-glucosyl-N-acylsphingosine + UDP + H+ (EC 2.4.1.80)
   enzyme: ceramide glucosyltransferase [Homo sapiens], encoded by UGCG (Q16739); located in membrane, endoplasmic reticulum, cytoplasm, extracellular space
2. UDP-α-D-galactose + a β-D-glucosyl-N-acylsphingosine => a lactosylceramide + H+ + UDP (EC 2.4.1.274)
   enzyme: glucosylceramide β-1,4-galactosyltransferase [Homo sapiens], encoded by B4GALT6 (Q9UBX8)
3. CMP-N-acetyl-β-neuraminate + a lactosylceramide => a ganglioside GM3 + CMP + H+ (EC 2.4.3.9)
   enzyme: lactosylceramide α-2,3-sialyltransferase [Homo sapiens], encoded by ST3GAL5 (UNQ2510/PRO5998); located in plasma membrane (sensu Animalia), Golgi apparatus
4. CMP-N-acetyl-β-neuraminate + a ganglioside GM3 => a ganglioside GD3 + CMP + H+ (EC 2.4.3.8)
   enzyme: ganglioside GM3 α-2,8-sialyltransferase [Homo sapiens], encoded by ST8SIA1 (Q92185); located in membrane, Golgi apparatus
5. CMP-N-acetyl-β-neuraminate + a ganglioside GD3 => a ganglioside GT3 + CMP + H+ (EC 2.4.3.8)
   enzyme: ganglioside GD3 α-2,8-sialyltransferase [Homo sapiens], encoded by ST8SIA1 (Q92185); located in membrane, Golgi apparatus
6. UDP-N-acetyl-α-D-galactosamine + a ganglioside GT3 => a ganglioside GT2 + H+ + UDP (EC 2.4.1.92)
   enzyme: ganglioside GT3 β-1,4 N-acetylgalactosaminyltransferase [Homo sapiens], encoded by B4GALNT1 (Q00973); located in membrane, Golgi apparatus
7. UDP-α-D-galactose + a ganglioside GT2 => a ganglioside GT1c + UDP + H+ (EC 2.4.1.62)
   enzyme: ganglioside GT2 β-1,3-galactosyltransferase [Homo sapiens], encoded by B3GALT4 (O96024)
8. CMP-N-acetyl-β-neuraminate + a ganglioside GT1c => a ganglioside GQ1c + CMP + H+ (EC 2.4.3.2)
   enzyme: ganglioside GT1c alpha-2,3-N-acetylneuraminyltransferase [Homo sapiens], encoded by ST3GAL3 (Q11203); located in membrane, Golgi apparatus
9. CMP-N-acetyl-β-neuraminate + a ganglioside GQ1c => a ganglioside GP1c + CMP + H+ (EC 2.4.3.8)
   enzyme: ganglioside GQ1c α-2,8-sialyltransferase [Homo sapiens], encoded by ST8SIA1 (Q92185); located in membrane, Golgi apparatus
10. UDP-N-acetyl-α-D-glucosamine + a lactosylceramide => a lactotriaosylceramide + UDP + H+ (EC 2.4.1.206)
   enzyme: lactosylceramide 1,3-N-acetyl-β-D-glucosaminyltransferase [Homo sapiens], encoded by B3GNT5 (Q9BYG0); located in membrane
   follows step 2
11. UDP-α-D-galactose + a lactotriaosylceramide => a neolactotetraosylceramide + UDP + H+ (EC 2.4.1.275)
   enzyme: lactotriaosylceramide β-1,4-galactosyltransferase [Homo sapiens], encoded by B4GALT3 (O60512), B4GALT1 (P15291); located in membrane, Golgi apparatus
   enzyme: lactotriaosylceramide β-1,4-galactosyltransferase [Homo sapiens], encoded by B4GALT4 (UNQ552/PRO1109)
12. UDP-N-acetyl-α-D-glucosamine + a neolactotetraosylceramide => a neolactopentaosylceramide + UDP + H+ (EC 2.4.1.149)
   enzyme: neolactotetraosylceramide β-1,3-galactosyltransferase [Homo sapiens], encoded by B3GNT2 (Q9NY97); cofactors: Mn2+; located in membrane, Golgi apparatus
13. UDP-α-D-galactose + a neolactopentaosylceramide => a neolactohexaosylceramide + UDP + H+ (EC 2.4.1.275)
   enzyme: neolactopentaosylceramide β-1,4-galactosyltransferase [Homo sapiens], encoded by B4GALT2 (O60909), B4GALT1 (P15291); located in membrane, Golgi apparatus
   enzyme: neolactopentaosylceramide β-1,4-galactosyltransferase [Homo sapiens], encoded by B4GALT4 (UNQ552/PRO1109)
14. UDP-N-acetyl-α-D-glucosamine + a neolactohexaosylceramide => a neolactoheptaosylceramide + UDP + H+ (EC 2.4.1.149)
   enzyme: neolactohexaosylceramide β-1,3-galactosyltransferase [Homo sapiens], encoded by B3GNT2 (Q9NY97); cofactors: Mn2+; located in membrane, Golgi apparatus
15. UDP-α-D-galactose + a neolactoheptaosylceramide => a neolactooctaosylceramide + UDP + H+ (EC 2.4.1.275)
   enzyme: neolactoheptaosylceramide β-1,4-galactosyltransferase [Homo sapiens], encoded by B4GALT1 (P15291); located in membrane, Golgi apparatus
16. CMP-N-acetyl-β-neuraminate + a neolactooctaosylceramide => a sialyl-(2,3)-neolactoheptaosylceramide + CMP + H+ (EC 2.4.3.6)
   enzyme: neolactooctaosylceramide alpha-2,3-sialyltransferase [Homo sapiens], encoded by ST3GAL6 (Q9Y274); located in membrane, Golgi apparatus
17. UDP-N-acetyl-α-D-galactosamine + a ganglioside GD3 => a ganglioside GD2 + H+ + UDP (EC 2.4.1.92)
   enzyme: ganglioside GD3 β-1,4 N-acetylgalactosaminyltransferase [Homo sapiens], encoded by B4GALNT1 (Q00973); located in membrane, Golgi apparatus
   follows step 4
18. UDP-α-D-galactose + a ganglioside GD2 => a ganglioside GD1b + UDP + H+ (EC 2.4.1.62)
   enzyme: ganglioside GD2 β-1,3-galactosyltransferase [Homo sapiens], encoded by B3GALT4 (O96024)
19. CMP-N-acetyl-β-neuraminate + a ganglioside GD1b => a ganglioside GT1b + CMP + H+ (EC 2.4.3.2)
   enzyme: ganglioside GD1b alpha-2,3-N-acetylneuraminyltransferase [Homo sapiens], encoded by ST3GAL3 (Q11203); located in membrane, Golgi apparatus
20. CMP-N-acetyl-β-neuraminate + a ganglioside GT1b => a ganglioside GQ1b + CMP + H+ (EC 2.4.3.8)
   enzyme: ganglioside GT1b α-2,8-sialyltransferase [Homo sapiens], encoded by ST8SIA1 (Q92185); located in membrane, Golgi apparatus
21. UDP-N-acetyl-α-D-galactosamine + a ganglioside GM3 => a ganglioside GM2 + H+ + UDP (EC 2.4.1.92)
   enzyme: ganglioside GM3 β-1,4 N-acetylgalactosaminyltransferase [Homo sapiens], encoded by B4GALNT1 (Q00973); located in membrane, Golgi apparatus
   follows step 3
22. UDP-α-D-galactose + a ganglioside GM2 => a ganglioside GM1a + H+ + UDP (EC 2.4.1.62)
   enzyme: ganglioside GM2 β-1,3-galactosyltransferase [Homo sapiens], encoded by B3GALT4 (O96024)
23. CMP-N-acetyl-β-neuraminate + a ganglioside GM1a => a ganglioside GD1a + CMP + H+ (EC 2.4.3.2)
   enzyme: ganglioside GM1a α-2,3-N-acetylneuraminyltransferase [Homo sapiens], encoded by ST3GAL3 (Q11203); located in membrane, Golgi apparatus
   enzyme: ganglioside GM1 α-2,3-sialyltransferase [Homo sapiens], encoded by ST3GAL2 (Q16842); located in membrane, Golgi apparatus
24. CMP-N-acetyl-β-neuraminate + a ganglioside GD1a => a ganglioside GT1a + CMP + H+ (EC 2.4.3.8)
   enzyme: ganglioside GD1a α-2,8-sialyltransferase [Homo sapiens], encoded by ST8SIA1 (Q92185); located in membrane, Golgi apparatus
25. CMP-N-acetyl-β-neuraminate + a neolactohexaosylceramide => a sialyl-(2,3)-neolactohexaosylceramide + CMP + H+ (EC 2.4.3.6)
   enzyme: neolactohexaosylceramide alpha-2,3-sialyltransferase [Homo sapiens], encoded by ST3GAL6 (Q9Y274); located in membrane, Golgi apparatus
   follows step 13
26. UDP-N-acetyl-α-D-galactosamine + a lactosylceramide => a ganglioside GA2 + H+ + UDP (EC 2.4.1.92)
   enzyme: lactosylceramide β-1,4 N-acetylgalactosaminyltransferase [Homo sapiens], encoded by B4GALNT1 (Q00973); located in membrane, Golgi apparatus
   follows step 2
27. UDP-α-D-galactose + a ganglioside GA2 => a ganglioside GA1 + UDP + H+ (EC 2.4.1.62)
   enzyme: ganglioside GA2 β-1,3-galactosyltransferase [Homo sapiens], encoded by B3GALT4 (O96024)
28. CMP-N-acetyl-β-neuraminate + a ganglioside GA1 => a ganglioside GM1b + CMP + H+ (EC 2.4.3.4)
   enzyme: ganglioside GA1 alpha-2,3-sialyltransferase [Homo sapiens], encoded by ST3GAL2 (Q16842); located in membrane, Golgi apparatus
29. CMP-N-acetyl-β-neuraminate + a ganglioside GM1b => a ganglioside GD1c + CMP + H+ (EC 2.4.3.8)
   enzyme: ganglioside GM1b α-2,8-sialyltransferase [Homo sapiens], encoded by ST8SIA1 (Q92185); located in membrane, Golgi apparatus
30. UDP-α-D-galactose + a lactosylceramide => a globotriosylceramide + H+ + UDP (EC 2.4.1.228)
   enzyme: lactosylceramide 4-α-galactosyltransferase [Homo sapiens], encoded by A4GALT (Q9NPC4); located in plasma membrane (sensu Animalia), Golgi apparatus
   follows step 2
31. UDP-N-acetyl-α-D-galactosamine + a globotriosylceramide => a globotetraosylceramide + H+ + UDP (EC 2.4.1.79)
   enzyme: globotriaosylceramide 3-β-N-acetylgalactosaminyltransferase [Homo sapiens], encoded by B3GALNT1 (UNQ531/PRO1074); located in membrane, Golgi apparatus
32. UDP-α-D-galactose + a globotetraosylceramide => SSEA-3 + H+ + UDP (EC 2.4.1.-)
   enzyme: globotetraosylceramide β-1,3-galactosyltransferase [Homo sapiens], encoded by B3GALT5 (Q9Y2C3)
33. CMP-N-acetyl-β-neuraminate + SSEA-3 => SSEA-4 + CMP + H+ (EC 2.4.3.4)
   enzyme: SSEA-3 α-2,3-sialyltransferase [Homo sapiens], encoded by ST3GAL2 (Q16842); located in membrane, Golgi apparatus
34. GDP-β-L-fucose + SSEA-3 => globo H + GDP + H+ (EC 2.4.1.-)
   enzyme: SSEA-3 α-2-fucosyltransferase [Homo sapiens], encoded by FUT2 (Q10981); located in Golgi apparatus, Golgi membrane
   enzyme: SSEA-3 2-α-L-fucosyltransferase [Homo sapiens], encoded by FUT1 (P19526); located in plasma membrane (sensu Animalia), Golgi apparatus
   follows step 32
35. UDP-α-D-galactose + a lactotriaosylceramide => a lactotetraosylceramide + UDP + H+ (EC 2.4.1.86)
   enzyme: lactotriaosylceramide β-1,3-galactosyltransferase [Homo sapiens], encoded by B3GALT5 (Q9Y2C3)
   enzyme: UDP-galactose:lactotriaosylceramide β-1,3-galactosyltransferase [Homo sapiens], encoded by B3GALT1 (Q9Y5Z6); located in membrane, Golgi apparatus
   follows step 10
36. CMP-N-acetyl-β-neuraminate + a lactotetraosylceramide => a ganglioside 3'-isoLM1 + CMP + H+ (EC 2.4.3.9)
   enzyme: lactotetraosylceramide α-2,3-sialyltransferase [Homo sapiens], encoded by ST3GAL5 (UNQ2510/PRO5998); located in plasma membrane (sensu Animalia), Golgi apparatus
37. CMP-N-acetyl-β-neuraminate + a ganglioside 3'-isoLM1 => a ganglioside 3',6'-isoLD1 + CMP + H+ (EC 2.4.3.1)
   enzyme: ganglioside 3'-isoLM1 α-2,6-sialyltransferase [Homo sapiens], encoded by ST6GAL1 (P15907); located in membrane, Golgi apparatus
38. UDP-N-acetyl-α-D-galactosamine + a globotetraosylceramide => Forssman globoside + H+ + UDP (EC 2.4.1.88)
   enzyme: globoside α-1,3-N-acetylgalactosaminyltransferase [Homo sapiens], encoded by GBGT1 (UNQ2513/PRO6002); located in membrane
   follows step 31
39. a lactotetraosylceramide + GDP-β-L-fucose => a III2-α-fucosyllactotetraosylceramide + GDP + H+ (EC 2.4.1.69)
   enzyme: lactotetraosylceramide α-2-fucosyltransferase [Homo sapiens], encoded by FUT2 (Q10981); located in Golgi apparatus, Golgi membrane
   follows step 35
40. CMP-N-acetyl-β-neuraminate + a neolactotetraosylceramide => a ganglioside LM1 + CMP + H+ (EC 2.4.3.6)
   enzyme: neolactotetraosylceramide alpha-2,3-sialyltransferase [Homo sapiens], encoded by ST3GAL6 (Q9Y274), ST3GAL4 (Q11206); located in membrane, Golgi apparatus
   follows step 11
41. CMP-N-acetyl-β-neuraminate + a neolactotetraosylceramide => a ganglioside 6'-LM1 + CMP + H+ (EC 2.4.3.1)
   enzyme: neolactosylceramide α-2,6-sialyltransferase [Homo sapiens], encoded by ST6GAL1 (P15907); located in membrane, Golgi apparatus
   follows step 11
42. CMP-N-acetyl-β-neuraminate + a lactosylceramide => an N-acetyl-α-neuraminyl-(2→6)-β-galactosyl-(1→4)-β-D-glucosyl-(1↔1)-ceramide + CMP + H+ (EC 2.4.3.1)
   enzyme: lactosylceramide α-2,6-sialyltransferase [Homo sapiens], encoded by ST6GAL1 (P15907); located in membrane, Golgi apparatus
   follows step 2

Genes (24): UGCG, B4GALT6, ST3GAL5, ST8SIA1, B4GALNT1, B3GALT4, ST3GAL3, B3GNT5, B4GALT3, B4GALT4, B4GALT1, B3GNT2, B4GALT2, ST3GAL6, ST3GAL2, A4GALT, B3GALNT1, B3GALT5, FUT2, FUT1, B3GALT1, ST6GAL1, GBGT1, ST3GAL4

This is the pathway superpathway of glycosphingolipids biosynthesis

Identifier: PWY-7835
Pathway class: Sphingolipid Biosynthesis
Sub-pathways: ganglio-series glycosphingolipids biosynthesis; globo-series glycosphingolipids biosynthesis; lacto-series glycosphingolipids biosynthesis; neolacto-series glycosphingolipids biosynthesis
Expected taxonomic range: Metazoa
